Microbial Oligosaccharides with Biomedical Applications
Microbial Oligosaccharides with Biomedical Applications. Jian-Lin Xu, et al. Mar Drugs. 2021 Jun;19(6):350. PMC8234114, F4a

The gene cluster and biosynthesis of acarbose and acarviostatins. (A) Comparison between acarbose biosynthetic gene cluster (acb-cluster) of Actinoplanes sp. SE50/110 and acarviostatin biosynthetic gene cluster (sct-cluster) of Streptomyces coelicoflavus ZG0656. The functions of eight genes in the acb-cluster (AcbA, AcbB, AcbV, AcbC, AcbM, AcbO, AcbL, and AcbN) are experimentally defined by proteomic studies, while the functions of the remaining genes in acb-cluster and all genes in the sct-cluster are proposed by bioinformatic analyses. (B) The proposed intracellular biosynthetic pathway of acarbose in Actinoplanes sp. SE50/110 and acarviostatin in Streptomyces coelicoflavus ZG0656. (C) The proposed extracellular biosynthesis of acarviostatins and the carbophor in Streptomyces coelicoflavus ZG0656.
